Pathway figure: Model illustrating potential regulation mechanism of membrane lipid metabolism in peanut cold tolerance
Paper: An Advanced Lipid Metabolism System Revealed by Transcriptomic and Lipidomic Analyses Plays a Central Role in Peanut Cold Tolerance. He Zhang, et al. Front Plant Sci. 2020;11:1110. PMC7396583, F8
Automatic matches of the figure's words to Homo sapiens gene names (unchecked): CPS1, GPAT2, LPA, DGAT1, PC, ACOX1, ACAA1

Caption: The model illustrating potential regulation mechanism of membrane lipid metabolism in peanut cold tolerance. The glycerolipid, glycerophospholipid and fatty acid metabolic pathways were the significant pathways altering in response to peanut cold tolerance, which were depicted as fully as possible based on the integration of lipidomic and transcriptomic responses. The red boxes represent the increased metabolites and the green boxes represent the decreased metabolites. Except the genes (green words) involved in fatty acid elongation (③), all the genes in this figure were up-regulated. Besides to alter membrane lipid composition and membrane lipid remodeling, lipid classes can also adapt to cold stress through other metabolic processes. For example, accumulated PI can activate the phosphatidylinositol signaling pathway, further increased the concentration of Ca2+ and activated the Ca2+ channel to regulate the expression of downstream cold-tolerant genes (①). The storage lipid TAG can be hydrolyzed by PLA2 to produce the FFA and leading to the activation of fatty acid degradation and fatty acid elongation pathways. The fatty acid degradation may provide enough energy for peanut to adapt to cold stress, as well as produce more polyunsaturated short-chain fatty acids to maintain the membrane fluidity (②). The fatty acid elongation may be related to the biosynthesis of plant wax, while the explicit mechanism needs to be further studied (③). Also, the structural lipids may be degraded under cold stress and synthesize the JA through α-linolenic acid metabolism and β-oxidation of fatty acid, then to activate the JA signal transduction that may regulate the stomatal closure and maintain the photosynthesis, but this hypothesis needs to be further validated in peanut (④). ACAA1, acetyl-CoA acyltransferase; ACOX1, acyl-CoA oxidase; ACSL, long-chain acyl-CoA synthetase; Acy-CoA, acyl-coenzyme A; ALA, α-linolenic acid; AOC, allene oxide cyclase; AOS, allene oxide synthase; CDS1/2, phosphatidate cytidylyltransferase; Chl, chloroplast; CL, cardiolipin; CRLS, cardiolipin synthase; DAG, diacylglycerol; DGAT1, diacylglycerol acyltransferase; DGD1, digalactosyl diacylglycerol synthase; DGDG, digalactosyldiacylglycerol; DGK5, diacylglycerol kinase; EK, ethanolamine kinase; EPT1, ethanolamine phosphotransferase; ER, endoplasmic reticulum; ETA, ethanolamine; FA, fatty acid; G3P, glycerol-3-phosphate; GPAT2, glycerol-3-phosphate acyltransferase; HACD, very-long-chain (3R)-3-hydroxyacyl-CoA dehydratase; JA, jasmonic acid; JMT, jasmonate O-methyltransferase; KCR1/6, very-long-chain 3-oxoacyl-CoA reductase; KCS1, 3-ketoacyl-CoA synthase; LOX3, lipoxygenase; LPA, phospholipase A; LPAAT, LPA acyltransferase; MFP2, multifunctional protein; MGD, monogalactosyl diacylglycerol synthase; MGDG, monogalactosyldiacylglycerol; Mi, mitochondria; PA, phosphatidic acid; PAP1, phosphatidate phosphatase; PC, phosphatidylcholine; PE, phosphatidyl ethanolamine; PECT, ethanolamine-phosphate cytidylyltransferase; Per, peroxisome; PETA, phosphoethanolamine; PI, phosphatidylinositol; PIP, polyphosphoinositide; PIP2, phosphatidylinositol 4,5-bisphosphate; PIS1, CDP-diacylglycerol–inositol 3-phosphatidyltransferase; PLC, phospholipase C; PLDζ, phospholipase D; PS, phosphatidylserine; PSS1, CDP-diacylglycerol–serine O-phosphatidyltransferase; SQD2, sulfoquinovosyl diacylglycerol synthase; SQDG, sulfoquinovosyl diacylglycerol; TAG, triacylglycerols; TER, very-long-chain enoyl-CoA reductase; UFA, unsaturated fatty acid.
